Pathway figure: Overview of the treatments in the context of previous results obtained with a test system based on the fluorescent reporter protein H 6-GFP-BD-CVIL in transgenic tobacco BY-2 cells
Paper: PMC3886798
Candidate Homo sapiens genes, from OCR of the figure and alias matching: FOS, NRAS, HRAS
